Organism: Homo sapiens
Source: miRTarBase
Content: experimentally tested microRNA to target interactions; genes are those of the organism named

Weak evidence from HITS-CLIP, PMID 19536157 (7):
- DGAT1 (diacylglycerol O-acyltransferase 1)
- EPB41 (erythrocyte membrane protein band 4.1)
- GTPBP4 (GTP binding protein 4)
- HOXD9 (homeobox D9)
- PPM1F (protein phosphatase, Mg2+/Mn2+ dependent 1F)
- SHROOM3 (shroom family member 3)
- TMEM132E-DT (TMEM132E divergent transcript)

Weak evidence from HITS-CLIP, PMID 23313552 (7):
C15orf40, EEIG2, NUP210, PVR, TLCD5, ZNF117, ZNF865

Weak evidence from HITS-CLIP, PMID 23824327 (22):
PNPLA3, PLCL1, DERL2, TADA2A, AGO3, EIF2AK2, MAP3K2, LEMD2, PRKAB1, ZNF85, ICA1L, ARSL, ANGEL2, ZNF546, LENG9, SVOP, ZNF592, KCNK5, AP5B1, GPR107, GRIN2B, ISCA2

Weak evidence from HITS-CLIP, PMID 24906430 (1):
- RAB7A (RAB7A, member RAS oncogene family)

Weak evidence from HITS-CLIP, PMID 27418678 (1):
RAD50

Weak evidence from HITS-CLIP, PMID 28735896 (1):
ZNF106

Weak evidence from PAR-CLIP, PMID 20371350 (6):
- QKI (QKI, KH domain containing RNA binding)
- KHSRP (KH-type splicing regulatory protein)
- TTC33 (tetratricopeptide repeat domain 33)
- GOLGA4 (golgin A4)
- RPL24 (ribosomal protein L24)
- MRPL19 (mitochondrial ribosomal protein L19)

Weak evidence from PAR-CLIP, PMID 21572407 (7):
BOC, CCNG1, ZC3H12C, C19orf47, RXRA, RBM38, FRAT2

Weak evidence from PAR-CLIP, PMID 22012620 (4):
- C1orf56 (chromosome 1 open reading frame 56)
- DCP2 (decapping mRNA 2)
- RIC8A (RIC8 guanine nucleotide exchange factor A)
- SYNGR1 (synaptogyrin 1)

Weak evidence from PAR-CLIP, PMID 22100165 (4):
CASS4, ELAVL1, FGF7, SLC7A14

Weak evidence from PAR-CLIP, PMID 22291592 (2):
REPS2, TMEM81

Weak evidence from PAR-CLIP, PMID 23446348 (3):
- ARHGAP42 (Rho GTPase activating protein 42)
- CTC1 (CST telomere replication complex component 1)
- USP9X (ubiquitin specific peptidase 9 X-linked)

Weak evidence from PAR-CLIP, PMID 23592263 (5):
- CELF1 (CUGBP Elav-like family member 1)
- EDN1 (endothelin 1)
- ENDOD1 (endonuclease domain containing 1)
- PALS1 (protein associated with LIN7 1, MAGUK p55 family member)
- UNC119B (unc-119 lipid binding chaperone B)

Weak evidence from PAR-CLIP, PMID 23708386 (2):
EDN3, EIPR1

Weak evidence from PAR-CLIP, PMID 24398324 (2):
CAPZA1, TMED4

Weak evidence from PAR-CLIP, PMID 26701625 (5):
- HSPG2 (heparan sulfate proteoglycan 2)
- NFIC (nuclear factor I C)
- NUP98 (nucleoporin 98 and 96 precursor)
- SBK1 (SH3 domain binding kinase 1)
- TBL3 (transducin beta like 3)

Weak evidence from PAR-CLIP, PMID 27292025 (3):
- DAD1 (defender against cell death 1)
- RAPGEF1 (Rap guanine nucleotide exchange factor 1)
- RERE (arginine-glutamic acid dipeptide repeats)

microRNA: hsa-miR-4769-3p
